LOX activity in promoting tumour progression in breast cancer
Lysyl Oxidase (LOX) Family Proteins: Key Players in Breast Cancer Occurrence and Progression. Jinsong Li, et al. J Cancer. 2024;15(16). PMC11375560, F4

Hypothetical model of LOX activity in promoting tumour progression in breast cancer. LOX is secreted as an inactive proLOX into the ECM where it is cleaved by BMP-1 to become the catalytically active LOX enzyme. Subsequently, active LOX can either translocate into the cell or remain in the ECM. Currently, it is not known where LOX target substrates localize. Subsequent catalytic interaction with substrate produces hydrogen peroxide and stimulates Src activation. Activated Src subsequently activates FAK (leading to changes in cell-matrix adhesion) and/or activates the p130Cas/Crk/DOCK180 signaling pathway (facilitating actin filament formation). Activation of Src may also lead to activation of the STAT3 and NFkB; however, this has not been validated in breast cancer cells. Together, stimulation of these pathways by LOX leads to cell motility and tumour progression in breast cancer. Extracellular matrix (ECM); bone morphogenic protein-1 (BMP-1); focal adhesion kinase (FAK); sarcoma gene (Src); signal transducer and activator of transcription 3 (STAT3); nuclear factor kappa B (NFkB)

Candidate Homo sapiens genes, from OCR of the figure and alias matching: LOX, BMP1, SRC, CRK, STAT3
